Opioid receptor pathways (part 2 of 3)
Organism: Homo sapiens. WikiPathways WP5093.
Classified as: signaling pathway pertinent to the brain and nervous system

- OPRM1: [Pubmed:16539674] have shown that DAMGO stimulates OPRM1 and induces transport from plasma membrane to cytosol in HEK293 cells.
- OPRM1: [Pubmed: 22079772] have shown that co-administration of fentanyl and morphine stimulates OPRM1 and induces transport of OPRM1 from cell membrane to cytosol in adult rat brain.
- OPRM1: [Pubmed:10884553] have shown that DAMGO stimulates OPRM1 and induces transport of OPRM1 from cell membrane to cytosol in C6 mu OR cells
- OPRM1: [Pubmed:21422164] have shown that DAMGO and methadone stimulate OPRM1 and induce translocation of OPRM1 from plasma membrane to cytoplasm in HEK293 cells.
- RELA: [Pubmed:23402995] have shown that U50,488H stimulates OPRK1 and induces downregulation of RELA in Male Sprague Dawley rat myocardial infarction and reperfusion heart model.
- PLD2: [Pubmed:16539674] have shown that DAMGO and DPDPE stimulate OPRM1 and OPRD1 respectively and induces activation of PLD2 in an ARF-GTP dependent manner in HEK293 cells
- PLD2: [Pubmed:19519662] have shown that DAMGO stimulates OPRM1 and induces activation of PLD2 in HEK293 cells.
- PLD2: [Pubmed: 19666113] have shown that DAMGO stimulates OPRM1 and induces activation of PLD2 in an ARF6 dependent manner in HEK293 cells and neuronal cells of E17 Sprague-Dawley rats.
- MAP2K1: [Pubmed:24061856] have shown that morphine stimulates OPRM1 and induces phosphorylation of MAP2K1 in a RAF1 dependent manner in HEK293 cells
- KRAS {T340}: [Pubmed:24061856] have shown that morphine stimulates OPRM1 and induces activation of KRAS in HEK293 cells
- RAF1 {Y340, Y341}: [Pubmed:24061856] have shown that morphine stimulates OPRM1 and induces activation of RAF1 in HEK293 cells.
- RAF1 {Y340, Y341}: [Pubmed:24061856] have shown that morphine stimulates OPRM1 and induces phosphorylation of RAF1 at Tyr340/341 in HEK293 cells
- SRC {Y416}: Pubmed:24061856] have shown that morphine stimulates OPRM1 and induces phosphorylation of SRC at Tyr416 in HEK293 cells.
- AKT1 {S473}: [Pubmed:27226238] has shown that U50,488H stimulates OPRK1 and induces phosphorylation of AKT1 at Ser273 in human umbilical vein endothelial cell lines (HUVECs) and aorta of hyperlipidemic rat.
- AKT1 {S473}: [Pubmed:30595095] have shown that dynorphin A stimulates KOR and induces phosphorylation of AKT1 at Ser 473 in a PI3K dependent manner in rat hippocampal neurons
- NOS2: [Pubmed: 27226238] have shown that U50,488H stimulates OPRK1 and induces downregulation of NOS2 in aorta of hyperlipidemic rats.
- NOS2: [Pubmed: 27226238] have shown that U50,488H stimulates OPRK1 and induces inhibition of NOS2 activity in aorta of hyperlipidemic rats.
- NOS3 {S1177}: [Pubmed:27226238] has shown that U50,488H stimulates OPRK1 and induces phosphorylation of NOS3 at Ser1177 in human umbilical vein endothelial cell lines (HUVECs) and aorta of hyperlipidemic rat.
- NOS3 {S1177}: [Pubmed: 27226238] have shown that U50,488H stimulates OPRK1 and induces activation of NOS3 in aorta of hyperlipidemic rats.
- PLD2: Pubmed:16539674] have shown that DAMGO and DPDPE stimulate OPRM1 and OPRD1 respectively and induces activation of PLD2 in an ARF-GTP dependent manner in HEK293 cells
- OPRD1: [Pubmed:16539674] have shown that DPDPE stimulates OPRD1 and induces transport of OPRD1 from plasma membrane to cytosol in HEK293 cells.
- OPRD1: [Pubmed: 10893226] have shown that deltorphinII stimultes OPRD1 and induces transport of OPRD1 from the plasma membrane to cytosol in HEK293 cells.
- OPRD1: [Pubmed:10884553] have shown that DTLET stimulates OPRD1 and induces transport of OPRM1 from plasma membrane to cytosol in C6 cells
- PRKCE: [Pubmed:24113748] have shown that morphine stimulates OPRM1 and induces activation of PRKCE in HEK293 cells
- PRKCE: [Pubmed:20043990] have shown that morphine stimulates OPRM1 and induces activation of PRKCE in HEK293 cells.
- PRKCE: [Pubmed: 12750434] have shown that DAMGO stimulates MOR and ORL1 receptor induces translocation of PRKCE from cytosol to plasma membrane in SH-SY5Y cells.
- OPRK1: [Pubmed:22736766] have shown that 6'-GNTI/EKC/U50488 stimulates KOR and induces activation of OPRK1 in HEK293T cells
- OPRK1: [Pubmed: 10334841] have shown that U69,593 stimulates OPRK1 and induces activation of OPRK1 in CHO-K1 cells
- PPP3CA: [Pubmed:24113748] have shown that morphine stimulates MOR and induces association of FKBP1A to OPRM1 in HEK293 cells
- FKBP1A: [Pubmed:24113748] have shown that morphine stimulates MOR and induces association of FKBP1A to OPRM1 in HEK293 cells
- SLC6A3: [Pubmed:25107591] have shown that SalA, U69,593 and U50,488 stimulates OPRK1 and induces activation of SLC6A3 in a Gi/Go and ERK1/2 dependent manner in EM4 cells
- SLC6A3: [Pubmed:25107591] have shown that SalA stimulates KOR and induces upregulation of SLC6A3 protein in human EM4 cells and rat striatal synaptosomes.
- FOS: [Pubmed:23062312] have shown that U50,488 stimulates OPRK1 and induces activation of FOS in mice hypothalamic arcuate nucleus neurons.
- ELK1 {S383}: [Pubmed: 12031654] have shown that morphine or enkaphalin stimulates OPRM1and induces phosphorylation of ELK1 at Ser383 in cord blood hematopoietic stem cells (CD34+ cells).
- MAPK1: [Pubmed:9721727] have shown that Nociceptin and DAMGO stimulates OPRL1 and OPRM1 respectively and induces activation of MAPK1 in CHO-ORL1, CHO-u and COS-7 cells in a Gi/G0, PI3K and SOS activity dependent manner.
- MAPK3: [Pubmed:9721727] have shown that Nociceptin and DAMGO stimulates OPRL1 and OPRM1 respectively and induces activation of MAPK3 in CHO-ORL1, CHO-u and COS-7 cells in a Gi/G0, PI3K and SOS activity dependent manner.
- OPRD1: [Pubmed:24976397] have shown that DAMGO, deltorphinII and DPDPE stimulates OPRM1, OPRM1-OPRD1 heteromer and OPRD1 respectively and induces activation of GNAI3 in rat striatum and hippocampus.
- MAPK1 {T185, Y187}: [Pubmed:24113748] have shown that morphine stimulates OPRM1 and induces phosphorylation of MAPK1 at Thr202 in a PRKCE dependent manner in HEK293 cells.
- MAPK1 {T185, Y187}: [Pubmed:15944153] have shown that DAMGO and U-69,593 stimulate MOR and KOR and induce MAPK1 phosphorylation in a PLC/CAM mediated and PI3K mediated manner, respectively in rat cortical astrocytes.
- MAPK3 {Y204, T202}: [Pubmed:24113748] have shown that morphine stimulates OPRM1 and induces phosphorylation of MAPK3 at Tyr204 in a PRKCE dependent manner in HEK293 cells
- MAPK3 {Y204, T202}: [Pubmed:15944153] have shown that DAMGO and U-69,593 stimulate MOR and KOR and induce MAPK1 phosphorylation in a PLC/CAM mediated and PI3K mediated manner, respectively in rat cortical astrocytes.
- OPRL1: [Pubmed: 10334841] have shown that Nociceptin stimulates OPRL1 and induces activation of OPRL1 in CHO-K1 cells
- AKT1 {S473}: [Pubmed:9722592] have shown that DAMGO stimulates OPRM1 and induces phophorylation of AKT1 at Ser473 in a Gi/G0 coupled-PI3K dependent manner in HEK293 cells.
- AKT1 {S473}: [Pubmed:26096047] have shown that morphine stimulates OPRM1 and induces phosphorylation of AKT1 at Ser473 in HEK293 cells in a PI3K dependent manner
- AKT1 {S473}: [Pubmed:15056283] have shown that DAMGO stimulates MOR and induces PI3Kgamma mediated AKT1 phosphorylation at S473 in SHSY5Y and COS7 cells.
- AKT1 {S473}: [Pubmed:19765550] have shown morphine stimulates MOR and induces phosphorylation of AKT1 at Ser 473 in CEMx174 cells.
- MAPK1 {T185, Y187}: [Pubmed:10884553] have shown that morphine stimulates OPRM1 and OPRD1; DAMGO and DTLET stimulates OPRM1 and OPRD1 respectively and induces phosphorylation of MAPK1 in CHO and C6 cells
- MAPK1 {T185, Y187}: [Pubmed:10884553] have shown that DTLET and DAMGO stimulate OPRD1 and OPRM1 respectively and induces activation of MAPK1 in CHO cells.
- MAPK1 {T185, Y187}: [Pubmed: 12031654] have shown that morphine or enkaphalin stimulates OPRM1 and induces phosphorylation of MAPK1 at Thr185/Y187 in cord blood hematopoietic stem cells (CD34+ cells)
- MAPK1 {T185, Y187}: Pubmed: 12031654] have shown that morphine or enkaphalin stimulates OPRM1 and induces activation of MAPK1 in cord blood hematopoietic stem cells (CD34+ cells).
- MAPK1 {T185, Y187}: [Pubmed:10452557] have shown that morphine and endomorphine-1 stimulate OPRM1 and induces the activation MAPK1 in a PI3K, PTK and PKC dependent manner in CHO- K1 cells
- MAPK3 {Y204, T202}: Pubmed:10884553] have shown that morphine stimulates OPRM1 and OPRD1; DTLET and DAMGO stimulates OPRD1 and OPRM1 respectively and induces phosphorylation of MAPK3 in CHO and C6 cells
- MAPK3 {Y204, T202}: [Pubmed:10884553] have shown that DTLET and DAMGO stimulate OPRD1 and OPRM1 respectively and induces activation of MAPK3 in CHO cells.
- MAPK3 {Y204, T202}: [Pubmed: 12031654] have shown that morphine or enkaphalin stimulates OPRM1 and induces phosphorylation of MAPK3 at Thr202/Y204 in cord blood hematopoietic stem cells (CD34+ cells)
- MAPK3 {Y204, T202}: Pubmed: 12031654] have shown that morphine or enkaphalin stimulates OPRM1 and induces activation of MAPK3 in cord blood hematopoietic stem cells (CD34+ cells).
- MAPK3 {Y204, T202}: [Pubmed:10452557] have shown that morphine and endomorphine-1 stimulate OPRM1 and induces the activation MAPK1 in a PI3K, PTK and PKC dependent manner in CHO- K1 cells
- GSK3B {S9}: [Pubmed:9722592] have shown that DAMGO stimulates OPRM1 and induces phosphorylation of GSK3B at Ser9 in HEK293 cells.
- RPS6KB1 {S424, T389, T421}: Pubmed 9722592] have shown that DAMGO stimulates OPRM1 and induces phosphorylation of RPS6KB1 at Thr389, Thr421/Ser424 in a PI3K and FRAP/mTOR dependent manner in HEK293 cells.
- RPS6KB1 {S424, T389, T421}: [Pubmed:9722592] have shown that DAMGO stimulates OPRM1 and induces activation of RPS6KB1 in HEK293 cells.
- RPS6KB1 {S424, T389, T421}: [Pubmed:26096047] have shown that morphine stimulates OPRM1 and induces phosphorylation of RPS6KB1 at Thr 389 in HEK293 cells in a PI3K-AKT1-MTOR dependent manner.
- EIF4EBP1: [Pubmed:9722592] have shown that DAMGO stimulates OPRM1 and induces phosphorylation of EIF4EBP1 in a PI3K and FRAP/mTOR dependent manner in HEK293 cells.
- EIF4EBP2: [Pubmed:9722592] have shown that DAMGO stimulates OPRM1 and induces phosphorylation of EIF4EBP2 in a PI3K and FRAP/mTOR dependent manner in HEK293 cells.
- RPS6KB1: [Pubmed: 9224649] have shown that DADLE stimulates OPRD1 and induces activation of RPS6KB1 in a Gi/G0, PI3K and FRAP/RAFT dependent manner in D2 cells.
- MAPK1: [Pubmed:9224649] have shown that DADLE stimulates OPRD1 and induces activation of MAPK1 in a PI3K independent manner in rat D2 cells.
- MAPK3: [Pubmed:9224649] have shown that DADLE stimulates OPRD1 and induces activation of MAPK3 in a PI3K independent manner in rat D2 cells.
- TNF: [Pubmed:23402995] have shown taht U50,488H stimulates OPRK1 and induces downregulation of TNF in Male Sprague Dawley rat myocardial infarction and reperfusion heart model.
- TNF: [Pubmed:22806643] have shown that DAMGO stimulates OPRM1 and induces downregulation of TNF in ischemia and reperfusion heart model of mice.
- MTOR {S2448}: [Pubmed:26096047] have shown that morphine stimulates OPRM1 and induces phosphorylation of MTOR at Ser2448 in HEK293 cells ina PI3K-AKT1 dependent manner.
- GPX1: [Pubmed:19709398] have shown that DADLE stimulates OPRD1 and induces increased activation of GPX1 in ischemia and reperfusion brain model of rats.
- CASP3: [Pubmed:19709398] have shown that DADLE stimulates OPRD1 and induces downregulation of CASP3 in cerebral ischemia and reperfusion brain model of rat.
- TLR4: [Pubmed:23402995] have shown that U50,488H stimulates OPRK1 and induces downregulation of TLR4 in Male Sprague Dawley rat's myocardial infarction and reperfusion heart model.
- ADCY5: [Pubmed:24061856] have shown that morphine stimulates MOR and induces association of OPRM1 and ADCY5 in HEK293 cells
- ADCY6: [Pubmed:24061856] have shown that morphine stimulates MOR and induces association of OPRM1 and ADCY6 in HEK293 cells
- SRC {T416}: [Pubmed:21250979] have shown that SNC80 and DPDPE stimulates DOR and induces phosphorylation of SRC at Y416 in a Gi/G0 dependent manner in CHO cells.
- MAPK1 {Y187, T185}: [Pubmed:21250979] has shown that SNC80 and DPDPE stimulates DOR and induces phosphorylation of MAPK1 in CHO cells.
- MAPK3 {T202, Y204}: [Pubmed:21250979] has shown that SNC80 and DPDPE stimulates DOR and induces phosphorylation of MAPK3 in CHO cells.
- PRKCZ {T410}: [Pubmed:21250979] have shown that SNC80 and DPDPE stimulates DOR and induces phosphorylatio of PRKCZ at T410 in a PI3K dependent manner in CHO cells.
- PRKCZ {T410}: [Pubmed: 19682542] have shown that Loperamide stimulates MOR and induces phosphorylation of PRKCZ at Thr 410 in myoblasts C2C12 cells.
- MAPK8 {T183}: [Pubmed:15056283] have shown that U-50,488H stimulates KOR and induces phosphorylation of MAPK8 at T183 in THP1 cells.
- MAPK8 {T183}: [Pubmed:26297384] have shown that salvinorin A stimulates KOR and induces phosphorylation of MAPK8 in rat peripheral sensory neurons.
- MAPK8 {T183}: [Pubmed:15056283] have shown that DAMGO stimulates MOR and U-50,488H stimulates KOR and induces activation of MAPK8 in SHSY5Y cells and THP1 cells, respectively.
- RAC1: [Pubmed:15056283] have shown that DAMGO stimulates MOR and induces activation of RAC1 in SHSY5Y and COS7 cells.
- CDC42: [Pubmed:15056283] have shown that DAMGO stimulates MOR and induces activation of CDC42 in SHSY5Y and COS7 cells.
- CDC42: [Pubmed:14996948] have shown that U-50,488H stimulates OPRK1 and induces activation of CDC42 in a Gbetagamma/SRC-FAK dependent manner in THP1 cells.
- OPRD1 {S363}: [Pubmed:10334841] have shown that DPDPE stimulates OPRD1 and induces activation of OPRD1 in CHO-K1 cells
- OPRD1 {S363}: [Pubmed:10893226] have shown that deltorphinII stimulates OPRD1 and induces phosphorylation at Ser363 in OPRD1 in HEK293 cells.
- OPRD1 {S363}: [Pubmed:10884553] have shown that DTLET stimulates OPRD1 and induces transport of OPRD1 from cell membrane to cytosol in CHO delta OR cells.
- OPRD1 {S363}: [Pubmed:18463167] have shown that DPDPE stimulates OPRD1 and induces transport of OPRD1 from plasma membrane to cytosol in HEK293 cells
- OPRD1 {S363}: [Pubmed:21422164] have shown that DPDPE stimulates OPRD1 induces transport from plasma membrane to cytosol in HEK293 cells.
- SOD1: [Pubmed:19709398] have shown that DADLE stimulates OPRD1 and induces increased activation of SOD1 in ischemia and reperfusion brain model of rats.
- PLCB3: [Pubmed:9572309] have shown that DAMGO stimulates MOR and induces activation of PLCB3 in a Gbetagamma mediated PLCB3 activation in CHO cells.
- PLCB3: [Pubmed:19020012] have shown that morphine/DAMGO stimulates MOR and induces Gbetagamma mediated PLCB3 activation in CHO cells.
- PLCB3: [Pubmed:9572309] have shown that DPDPE, U-50,488H and DAMGO stimulate DOR, KOR, MOR respectively, and induce activation of PLCB3 in a Galpha16 dependent manner in COS-7 cells.
- PTK2 {Y397}: [Pubmed:14996948] have shown that U-50,488H stimulates OPRK1 and induces phosphorylation of PTK2 at Y397 in THP1 and COS7 cells.
- SRC {Y416}: [Pubmed:14996948] have shown that U-50,488H stimulates OPRK1 and induces phosphorylation of SRC at Y416 in THP1 and COS7 cells
- MAPK14 {T180, Y182}: [Pubmed:23965172] have shown loperamide/fentanyl/methadone/beta-endorphin/morphine stimulate OPRM1 and induce phosphorylation of MAPK14 at T180/Y182 in human T-lymphocytes
- MAPK14 {T180, Y182}: [Pubmed:20354103] have shown that DAMGO and DPDPE stimulate OPRM1 and OPRD1 respectively, and incudes activation of MAPK14 in SHSY-5Y cells.
- MAPK14 {T180, Y182}: [Pubmed: 12031654] have shown that morphine or enkephalin stimulate MOR and induce phosphorylation of MAPK14 at Thr 180/Tyr 182 in cord blood hematopoietic stem cells (CD34+ cells)
- IL4 RNA: [Pubmed:23965172] have shown that morphine/methadone stimulate OPRM1 and induces up regulation of IL4 in a AP1 and NFAT dependent manner in human T-lymphocytes.
- EEA1: [Pubmed:20354103] have shown that DAMGO stimulateS OPRM1 and incudes activation of EEA1 in SH-SY5Y cells.
- PDGFRB {Y716}: [Pubmed:16918381] have shown that morphine stimulates MOR and induces phosphorylation of PDGFRB at Y716 in mouse retinal endothelial cells.
- KDR {Y1212}: [Pubmed:16918381] have shown that morphine stimulates MOR and induces phosphorylation of KDR at Y1212 in mouse retinal endothelial cells.
- CDK5R1: [Pubmed:16879821] have shown that DAMGO stimulates OPRM1 and induces upregulation of CDK5R1 in SH-SY5Y cells and rat embryonic hippocampal neurons.
- CDK5: [Pubmed:16879821] have shown that DAMGO stimulates OPRM1 and induces activation of CDK5 in SH-SY5Y cells.
- STAT3 {S727}: [Pubmed: 16918381] have shown that morphine stimulates MOR and induces MOR/KDR mediated STAT3 phosphorylation at Y705 in mouse retinal endothelial cells
- STAT3 {S727}: [Pubmed:21801866] have shown that DALDA stimulates MOR and induces STAT3 phosphorylation at Tyr 705 in mouse colonocytes.
- STAT3 {S727}: [Pubmed:16918381] have shown that morphine stimulates MOR and induces translocation of phosphorylated STAT3 from cytosol to nucleus under the influence of MOR/KDR in mouse retinal endothelial cells.
- STAT3 {S727}: [Pubmed:16879821] have shown that DAMGO stimulates MOR and induces STAT3 phosphorylation at Ser 727 in SH-SY5Y cells.
- MAPK1 {T185, Y187}: [Pubmed:17384143] have shown that deltorphin II stimulates OPRM1-OPRD1 heterodimer to induce beta arrestin 2 mediated MAPK1 phosphorylation in SKNSH cells.
- MAPK1 {T185, Y187}: [Pubmed:17384143] have shown that DAMGO stimulates OPRM1 and induces PKC mediated MAPK1 phosphorylation in CHO cells
- MAPK1 {T185, Y187}: [Pubmed:23965172] have shown that fentanyl/loperamide/morphine/beta-endorphin/methadone stimulate OPRM1 and induces phosphorylation of MAPK1 in human T-lymphocytes.
- MAPK1 {T185, Y187}: [Pubmed: 15647486] have shown that morphine stimulates MOR induces phosphorylation of MAPK1 at Thr 185/Tyr 187 in mouse microglial EOC2 cells.
- MAPK1 {T185, Y187}: [Pubmed:31347026] have shown that morphine stimulates MOR and induces phosphorylation of MAPK1 at Thr 185/Tyr 187 under NOTCH1 in mouse spinal cord.
- MAPK3 {T202, Y204}: [Pubmed:17384143] have shown that DAMGO stimulates OPRM1-OPRD1 heterodimer to induce beta arrestin 2 mediated MAPK13 phosphorylation in SKNSH cells.
- MAPK3 {T202, Y204}: [Pubmed:23965172] have shown that fentanyl/loperamide/morphine/beta-endorphin/methadone stimulate OPRM1 and induces phosphorylation of MAPK3 in human T-lymphocytes.
- MAPK3 {T202, Y204}: [Pubmed:17384143] have shown that DAMGO stimulates OPRM1 and induces PKC mediated MAPK3 phosphorylation in CHO cells
- MAPK3 {T202, Y204}: [Pubmed: 15647486] have shown that morphine stimulates MOR and induces phosphorylation of MAPK3 at Thr 202/Tyr 204 in mouse microglial EOC2 cells
- MAPK3 {T202, Y204}: [Pubmed:31347026] have shown that morphine stimulates MOR and induces phosphorylation of MAPK3 at Thr 202/Tyr 204 under NOTCH1 in mouse spinal cord.
- RPS6KA1 {S363, T359}: [Pubmed:17384143] have shown that DAMGO stimulates OPRM1 and OPRM1-OPRD1 heteromer and induces MAPK1/3 mediated phosphorylation of RPS6KA1 at T359/S363 in CHO cells.
- GNAI2 {S303, S144, S44}: [Pubmed: 20043990] have shown that morphine stimulates MOR and induces phosphorylation of GNAI2 at S44/S144/S302 by PRKCE in HEK293 cells.
- PDK1 {Y376, Y373}: [Pubmed:21454526] have shown that DAMGO stimulates MOR and induces phosphorylation of PDK1 at Y373/Y376 in M13 cells
- PRKCZ: [Pubmed:21454526] have shown that DAMGO stimulates MOR and induces phosphorylation of PDK1 at Y373/Y376 in M13 cells
- PRKCZ {T410}: [Pubmed:21454526] have shown that DAMGO stimulates MOR and induces phosphorylation of PRKCZ at Thr 410 in a PDK1 mediated manner in CHO and M13 cells
- PRKCZ {T410}: [Pubmed:21454526] has shown that DAMGO stimulates MOR and induces activation of PRKCZ in M13 cells.
- CCR5: [Pubmed:21454526] have shown that DAMGO stimulates MOR and induces association of CCR5 and activated PRKCZ in M13 cells
- CCR5 {S349}: [Pubmed:21454526] have shown that DAMGO stimulates MOR and induces phosphorylation of CCR5 at S349 in a PRKCZ dependent manner in M13 cells
- MBP: [Pubmed:22002899] have shown that methadone/Buprenorphine stimulates MOR and induces upregulation of MBP in rat oligodendrocytes.
- MAPK9: [Pubmed:26056051] have shown that morphine and fentanyl stimulate OPRM1 and induce activation of MAPK9 in a Src-PKC dependent and GRK3-ARBB2, Src dependent manner respectively in C57Bl/6 mice
- OPRK1: [Pubmed:22736766] have shown that EKC/U50,488 stimulates KOR and induces association of OPRK1 and ARR3 in HEK293 cells
- ARR3: [Pubmed:22736766] have shown that EKC/U50488 stimulates KOR and induces association of OPRK1 and ARR3 in HEK293 cells
- OPRK1: [Pubmed:22736766] have shown that EKC/U50488 stimulates KOR and induces translocation of OPRK1 from plasma membrane to cytoplasm in HEK293T cells.
- OPRK1: [Pubmed:23775075] have shown that U-69,593 stimulates KOR and induces translocation of OPRK1 from plasma membrane to endosomein CHHO-KOR cells and mice striatal neurons.
- RGS9: [Pubmed:24561386] have shown that morphine stimulates MOR and induces downregulation of RGS9 in mouse D2-type neurons.
- MAPK14: [Pubmed:25857454] has shown that dynorphin stimulates KOR induce phosphorylation of MAPK14 in Chinese Hamster Ovary cell line.
- ARRB2: [Pubmed:25857454] have shown that dynorphin stimulates OPRK1 and induces translocation of ARBB2 from cytosol to plasma membrane in CHO cells.
- CREB1 {S133}: [Pubmed: 10708700] have shown that morphine and DPDPE stimulates DOR induce phosphorylation of CREB1 at Ser133 in NG108-15 cells
- SLC9A1 RNA: [Pubmed: 10665987] have shown that U50,488H stimulates KOR induces the upregulation of SLC9A1 in a PKC dependent manner in heart from Male Sprague Dawley rat
- MAPK1 {T185, Y187}: [Pubmed: 10646507] have shown that U69,593 stimulates of OPRK1 induces phosphorylation of MAPK1 at Thr185/Tyr187 in C6 glioma cells in a Gβγ subunits and Ras dependent manner
- MAPK3 {T202, Y204}: [Pubmed: 10646507] have shown that U69,593 stimulates KOR induces phosphorylation of MAPK3 at Thr202/Tyr204 in C6 glioma cells in a Gβγ subunit and Ras dependent manner
- PTK2B: [Pubmed:10646507] have shown that stimulation of OPRK1 with U69,593 induces Tyr phosphorylation of PTK2B in C6 glioma cell line
- FTH1 (FTH1P3): [Pubmed: 19244528] have shown that Morphine and DAMGO stimulates OPRM1 and induces upregulation of FTH1 in rat cortical neurons and brain homogenates.
- IGF1R {Y1135, Y1136}: [Pubmed: 21515255] have shown that NDMC stimulates DOR and induces phosphorylation of IGF1R at Tyr1135/ Tyr1136 in chinese hamster cells.
- GSK3B {S9}: [Pubmed: 21515255] have shown that NDMC stimulates DOR and induces phosphorylation of GSK3B at Ser9 in rat nuclear accumbens.
- AKT1 {S473, T308}: [Pubmed:21250979] have shown that SNC80 and DPDPE stimulates DOR and induces phosphorylation of AKT1 at T308 in a PI3Kalpha dependent manner in CHO cells.
- AKT1 {S473, T308}: [Pubmed: 21515255] have shown that NDMC stimulates DOR and induces phosphorylation of AKT1 at T308 in rat nuclear accumbens.
- AKT1 {S473, T308}: [Pubmed:16249373] have shown that DADLE stimulates DOR and induces phophorylation of AKT1 at Ser473 in a PI3K independent manner in murine splenocytes.
- RGS4: [Pubmed: 22056472] have shown that morphine stimulates MOR and induces upregulation of RGS4 in rat prefrontal cortex.
- STAT3 {S727}: [Pubmed: 22033345] have shown that SNC80 stimulates DOR and induces phosphorylation of STAT3 at S727 in rat bone marrow derived mesenchymal stem cells.
- MCL1: [Pubmed:22033345] have shown that methadone/Buprenorphine stimulates MOR and induces upregulation of MCL1 in rat oligodendrocytes.
- RGS4: [Pubmed:26119705] have shown that DAMGO stimulates MOR and induces the assciation of RGS4 and OPRM1 in rat brain membrane.
- OPRM1: [Pubmed:24113748] have shown that morphine stimulates MOR and induces association of FKBP1A to OPRM1 in HEK293 cells
- GNAO1: [Pubmed:26119705] have shown that DAMGO stimulates MOR and induces the assciation of OPRM1 and GNAO1 in rat brain membrane.
- OPRM1: [Pubmed: 10334841] have shown that DAMGO stimulates OPRM1 and induces activation of OPRM1 in CHO-K1 cells
- BDNF RNA: [Pubmed:15647486] have shown that morphine stimulates MOR induces upregulation of BDNF in mouse microglia EOC2 cells.
- BCL2: [Pubmed: 15644942] have shown that endomorphins EM1 and EM2 stimulates MOR induces downregulation of BCL2 in HL60 cells
- BAX: [Pubmed: 15644942] have shown that endomorphins EM1 and EM2 stimulates MOR induces upregulation of BAX in HL60 cells
- FAS: [Pubmed: 15644942] have shown that endomorphins EM1 and EM2 stimulates MOR induces upregulation of FAS in HL60 cells
- FASLG: [Pubmed: 15644942] have shown that endomorphins EM1 and EM2 stimulates MOR induces upregulation of FASLG in HL60 cells
- GRK2: [Pubmed: 12750434] have shown that DAMGO stimulates MOR and ORL1 receptor induces translocation of GRK2 from cytosol to plasma membrane in BE(2)-C cells
- GRK3: [Pubmed: 12750434] have shown that DAMGO stimulates MOR and ORL1 receptor induces translocation of GRK3 from cytosol to plasma membrane in BE(2)-C cells
- GATA4: [Pubmed: 12623878] have shown that Dynorphin stimulatesKOR induces upregulation of GATA4 gene in a PKC dependent manner in nuclei isolated from undifferentiated ES cells
- NKX2-5: [Pubmed: 12623878] have shown that Dynorphin stimulates OPRM1 induces upregulation of NKX2-5 gene in a PKC dependent manner in nuclei isolated from undifferentiated ES cells
- PDYN: [Pubmed: 12623878] have shown that Dynorphin stimulates KOR induces upregulation of PDYN gene in a PKC dependent manner in nuclei isolated from undifferentiated ES cells
- ARRB2: [Pubmed: 17565992] have shown that DPDPE stimulates association of OPRD1 with ARRB2 in HEK293 cells
- ARRB1: [Pubmed: 17565992] have shown that DPDPE stimulates association of OPRD1 with ARRB1 in HEK293 cells.
- CD14: [Pubmed: 17583593] have shown that morphine stimulates MOR induces downregulation of CD14 expression on the surface of human neutrophils
- ADCY1: [Pubmed: 23682813] have shown that DAMGO treatment stimulates OPRM1 and induces upregulation of ADCY1 in mice striatum and prefrontal cortex
- ADCY8: [Pubmed: 23682813] have shown that DAMGO treatment stimulates OPRM1 and induces upregulation of ADCY8 in mice striatum and prefrontal cortex
- CREB1 {S133}: [Pubmed: 23682813] have shown that morphine stimulates MOR and induces phosphorylation of CREB1 at S133 in mice striatum
- GRIN1 {S890}: [Pubmed:25445489] have shown that morphine stimulates MOR and induces phosphorylation of GRIN1 at S890 in male albino CD1 mice.